Organism: Arabidopsis thaliana

Ligands in cell-cell communication lists:
- AT3G27980: listed by PlantPhoneDB; from STRING
- EXPA14 (Expansin-A14): listed by PlantPhoneDB; from STRING
- PAP3 (Purple acid phosphatase 3): listed by PlantPhoneDB; from IntAct

Receptor: PRK4
Protein name: Pollen receptor-like kinase 4